Fatty Acid Elongation-Unsaturated in Acetobacter tropicalis
Subsystem of Ankrah2021 - Genome scale metabolic model of Drosophila gut microbe Acetobacter tropicalis (BioModels MODEL2002040004), a genome-scale metabolic model of Acetobacter tropicalis. It holds 21 reactions and 10 genes.

1. Trans-2-decenoyl-ACP isomerase (T2DECAI), EC 4.2.1.-
   trans-Dec-2-enoyl-[acyl-carrier protein] ⇌ cis-dec-3-enoyl-[acyl-carrier protein] (n-C10:1)  (cytoplasm)
   Genes: AtDm6_0713

2. 3-oxoacyl-[acyl-carrier-protein] synthase (n-C12:1) (3OAS121), EC 2.3.1.179
   cis-dec-3-enoyl-[acyl-carrier protein] (n-C10:1) + H+ + Malonyl-[acyl-carrier protein] → 3-oxo-cis-dodec-5-enoyl-[acyl-carrier protein] + acyl carrier protein + CO2  (cytoplasm)
   Genes: AtDm6_2380 or AtDm6_2981

3. 3-oxoacyl-[acyl-carrier-protein] reductase (n-C12:1) (3OAR121), EC 1.1.1.100
   3-oxo-cis-dodec-5-enoyl-[acyl-carrier protein] + H+ + NADPH → (R)-3-hydroxy-cis-dodec-5-enoyl-[acyl-carrier protein] + NADP+  (cytoplasm)
   Genes: AtDm6_0019 or AtDm6_3197 or AtDm6_2984 or AtDm6_1959 or AtDm6_3190 or AtDm6_2581

4. 3-hydroxyacyl-[acyl-carrier-protein] dehydratase (n-C12:1) (3HAD121), EC 4.2.1.59
   (R)-3-hydroxy-cis-dodec-5-enoyl-[acyl-carrier protein] → H2O + trans-3-cis-5-dodecenoyl-[acyl-carrier protein]  (cytoplasm)
   Genes: AtDm6_0713

5. Enoyl-[acyl-carrier-protein] reductase (NADH) (n-C12:1) (EAR121x), EC 1.3.1.9
   H+ + NADH + trans-3-cis-5-dodecenoyl-[acyl-carrier protein] → cis-dodec-5-enoyl-[acyl-carrier protein] (n-C12:1) + NAD+  (cytoplasm)
   Genes: AtDm6_2953

6. 3-oxoacyl-[acyl-carrier-protein] synthase (n-C14:1) (3OAS141), EC 2.3.1.179
   cis-dodec-5-enoyl-[acyl-carrier protein] (n-C12:1) + H+ + Malonyl-[acyl-carrier protein] → 3-oxo-cis-myristol-7-eoyl-[acyl-carrier protein] + acyl carrier protein + CO2  (cytoplasm)
   Genes: AtDm6_2380 or AtDm6_2981

7. 3-oxoacyl-[acyl-carrier-protein] reductase (n-C14:1) (3OAR141), EC 1.1.1.100
   3-oxo-cis-myristol-7-eoyl-[acyl-carrier protein] + H+ + NADPH → (R)-3-hydroxy-cis-myristol-7-eoyl-[acyl-carrier protein] + NADP+  (cytoplasm)
   Genes: AtDm6_0019 or AtDm6_3197 or AtDm6_2984 or AtDm6_1959 or AtDm6_3190 or AtDm6_2581

8. 3-hydroxyacyl-[acyl-carrier-protein] dehydratase (n-C14:1) (3HAD141), EC 4.2.1.59
   (R)-3-hydroxy-cis-myristol-7-eoyl-[acyl-carrier protein] → H2O + trans-3-cis-7-myristoleoyl-[acyl-carrier protein]  (cytoplasm)
   Genes: AtDm6_0713

9. Enoyl-[acyl-carrier-protein] reductase (NADH) (n-C14:1) (EAR141x), EC 1.3.1.9
   H+ + NADH + trans-3-cis-7-myristoleoyl-[acyl-carrier protein] → NAD+ + cis-tetradec-7-enoyl-[acyl-carrier protein] (n-C14:1)  (cytoplasm)
   Genes: AtDm6_2953

10. 3-oxoacyl-[acyl-carrier-protein] synthase (n-C16:1) (3OAS161), EC 2.3.1.179
   H+ + Malonyl-[acyl-carrier protein] + cis-tetradec-7-enoyl-[acyl-carrier protein] (n-C14:1) → 3-oxo-cis-palm-9-eoyl-[acyl-carrier protein] + acyl carrier protein + CO2  (cytoplasm)
   Genes: AtDm6_2380 or AtDm6_2981

11. 3-oxoacyl-[acyl-carrier-protein] reductase (n-C16:1) (3OAR161), EC 1.1.1.100
   3-oxo-cis-palm-9-eoyl-[acyl-carrier protein] + H+ + NADPH → (R)-3-hydroxy-cis-palm-9-eoyl-[acyl-carrier protein] + NADP+  (cytoplasm)
   Genes: AtDm6_0019 or AtDm6_3197 or AtDm6_2984 or AtDm6_1959 or AtDm6_3190 or AtDm6_2581

12. 3-hydroxyacyl-[acyl-carrier-protein] dehydratase (n-C16:1) (3HAD161), EC 4.2.1.59
   (R)-3-hydroxy-cis-palm-9-eoyl-[acyl-carrier protein] → H2O + trans-3-cis-9-palmitoleoyl-[acyl-carrier protein]  (cytoplasm)
   Genes: AtDm6_0713

13. Enoyl-[acyl-carrier-protein] reductase (NADH) (n-C16:1) (EAR161x), EC 1.3.1.9
   H+ + NADH + trans-3-cis-9-palmitoleoyl-[acyl-carrier protein] → cis-hexadec-9-enoyl-[acyl-carrier protein] (n-C16:1) + NAD+  (cytoplasm)
   Genes: AtDm6_2953

14. 3-oxoacyl-[acyl-carrier-protein] synthase (n-C18:1) (3OAS181), EC 2.3.1.179
   H+ + cis-hexadec-9-enoyl-[acyl-carrier protein] (n-C16:1) + Malonyl-[acyl-carrier protein] → 3-oxo-cis-vacc-11-enoyl-[acyl-carrier protein] + acyl carrier protein + CO2  (cytoplasm)
   Genes: AtDm6_2380 or AtDm6_2981

15. 3-oxoacyl-[acyl-carrier-protein] reductase (n-C18:1) (3OAR181), EC 1.1.1.100
   3-oxo-cis-vacc-11-enoyl-[acyl-carrier protein] + H+ + NADPH → (R)-3-hydroxy-cis-vacc-11-enoyl-[acyl-carrier protein] + NADP+  (cytoplasm)
   Genes: AtDm6_0019 or AtDm6_3197 or AtDm6_2984 or AtDm6_1959 or AtDm6_3190 or AtDm6_2581

16. 3-hydroxyacyl-[acyl-carrier-protein] dehydratase (n-C18:1) (3HAD181), EC 4.2.1.59
   (R)-3-hydroxy-cis-vacc-11-enoyl-[acyl-carrier protein] → H2O + trans-3-cis-11-vacceoyl-[acyl-carrier protein]  (cytoplasm)
   Genes: AtDm6_0713

17. Enoyl-[acyl-carrier-protein] reductase (NADH) (n-C18:1) (EAR181x), EC 1.3.1.9
   H+ + NADH + trans-3-cis-11-vacceoyl-[acyl-carrier protein] → NAD+ + cis-octadec-11-enoyl-[acyl-carrier protein] (n-C18:1)  (cytoplasm)
   Genes: AtDm6_2953

18. Enoyl-[acyl-carrier-protein] reductase (NADPH) (n-C18:1) (EAR181y), EC 1.3.1.10
   H+ + NADPH + trans-3-cis-11-vacceoyl-[acyl-carrier protein] → NADP+ + cis-octadec-11-enoyl-[acyl-carrier protein] (n-C18:1)  (cytoplasm)
   Genes: AtDm6_2953

19. Enoyl-[acyl-carrier-protein] reductase (NADPH) (n-C16:1) (EAR161y), EC 1.3.1.10
   H+ + NADPH + trans-3-cis-9-palmitoleoyl-[acyl-carrier protein] → cis-hexadec-9-enoyl-[acyl-carrier protein] (n-C16:1) + NADP+  (cytoplasm)
   Genes: AtDm6_2953

20. Enoyl-[acyl-carrier-protein] reductase (NADPH) (n-C14:1) (EAR141y), EC 1.3.1.10
   H+ + NADPH + trans-3-cis-7-myristoleoyl-[acyl-carrier protein] → NADP+ + cis-tetradec-7-enoyl-[acyl-carrier protein] (n-C14:1)  (cytoplasm)
   Genes: AtDm6_2953

21. Enoyl-[acyl-carrier-protein] reductase (NADPH) (n-C12:1) (EAR121y), EC 1.3.1.10
   H+ + NADPH + trans-3-cis-5-dodecenoyl-[acyl-carrier protein] → cis-dodec-5-enoyl-[acyl-carrier protein] (n-C12:1) + NADP+  (cytoplasm)
   Genes: AtDm6_2953